Reaction: Geranyl diphosphate <-> Unknown + Diphosphate (SABIO-RK)

Arabidopsis thaliana: Acting on phosphates (EC 4.2.3), BS (Q4KSH9). Source: Two sesquiterpene synthases are responsible for the complex mixture of sesquiterpenes emitted from Arabidopsis flowers (PMID 15918888).
  - Geranyl diphosphate => Unknown + Diphosphate; tissue flower; cofactor Mg2+, Mn2+; rate law Michaelis-Menten; recombinant; pH 7, 30 °C; concentration(Mg2+) 0.02 M, concentration(Mn2+) 0.0002 M, concentration(unknown compound) 0.01 to 0.02 mg/ml, Km(Geranyl diphosphate) 2.1e-07 M